MNXR171565: reaction in the MetaNetX namespace

Reaction: a 5'-end diphospho-adenosine in mRNA + GTP = a 5'-end (5'-triphosphoguanosine)-adenosine in mRNA + diphosphate
Not balanced or not checked.
Compounds:
- a 5'-end diphospho-adenosine in mRNA (MNXM1091128; rheaG:15678)
- GTP (MNXM1103553; chebi:37565), C10H12N5O14P3, charge -4, SMILES NC1=NC2=C(N=CN2[C@@H]2O[C@H](COP(=O)([O-])OP(=O)([O-])OP(=O)([O-])[O-])[C@@H](O)[C@H]2O)C(=O)N1
- a 5'-end (5'-triphosphoguanosine)-adenosine in mRNA (MNXM1091130; rheaG:15680)
- diphosphate (MNXM11; chebi:33019), HO7P2, charge -3, SMILES [H]OP(=O)([O-])OP(=O)([O-])[O-]

The same reaction in each source database:
- Rhea 60836: a 5'-end diphospho-adenosine in mRNA + GTP + H(+) = a 5'-end (5'-triphosphoguanosine)-adenosine in mRNA + diphosphate
